Reaction: Reduced acceptor (MNXM1102420) + 3-methyl-2-butenal (MNXM1359) + adenine (MNXM168) = 2-coumarate (MNXM1364407) + N(6)-dimethylallyladenine (MNXM727256) + H2O (WATER)
Not balanced or not checked.
Compounds:
- Reduced acceptor (MNXM1102420; sabiorkM:3063)
- 3-methyl-2-butenal (MNXM1359; chebi:15825), C5H8O, charge 0, SMILES CC(C)=CC=O
- adenine (MNXM168; chebi:16708), C5H5N5, charge 0, SMILES NC1=C2N=CNC2=NC=N1
- 2-coumarate (MNXM1364407; chebi:11594), C9H7O3, charge -1, SMILES O=C([O-])C=CC1=C(O)C=CC=C1
- N(6)-dimethylallyladenine (MNXM727256; chebi:17660), C10H13N5, charge 0, SMILES CC(C)=CCNC1=C2N=CNC2=NC=N1
- H2O (WATER; mnx:WATER), H2O, charge 0, SMILES [H]O[H]

The same reaction in each source database:
- SABIO-RK: H2O + 2-Coumarate + N6-(delta2-Isopentenyl)-adenine = Adenine + Reduced acceptor + 3-Methylbut-2-enal

Names: cytokinin dehydrogenase
EC numbers: 1.5.99.12 (cytokinin dehydrogenase)
Source identifiers: SABIO-RK 6659
MetaNetX MNXR132857
